Level of organisation: Cellular
Cell type: neuron
Component: process dendrite morphogenesis (GO:0048813), object dendrite (GO:0030425), action abnormal
Upstream events: Reduced levels of BDNF
Downstream events: Decrease of synaptogenesis
Taxa (evidence): human (high), rat (high), mouse (high), chicken (high), fruit fly (high)

Name: Aberrant, Dendritic morphology
Key event 382, AOP-Wiki

Part of:
- Chronic binding of antagonist to N-methyl-D-aspartate receptors (NMDARs) during brain development induces impairment of learning and memory abilities (AOP 13, as key event)

How it works:
Biological state: After becoming post-mitotic and during the differentiation process, neuronal cells undergo lengthening, branching, dendrite and dendritic spine formation (Scott and Luo, 2001). In human, dendrites appear as early as 13.5 weeks gestation in the subplate neurons while arborization begins only after 26 weeks (Mrzljak et al., 1988 and Mrzljak et al., 1990). In rodents, during the first postnatal week, both pyramidal and nonpyramidal neurons go through extensive and fast dendrite growth, branching, and elaboration. Dendrite arbor's capacity and complexity continue to increase in the second and third postnatal week, however, much slower. During the same developmental window, dendritic spines begin to appear as a group. The first spines look like filopodia (Dailey and Smith, 1996; Fiala et al., 1998). Filopodia can grow and retract within seconds to minutes, permitting them to explore and identify appropriate presynaptic targets (Dailey and Smith, 1996). As dendrite spines mature, these long and thin structures change and the spines shorten and acquire a bulbous ending or ‘head’ (Dailey and Smith, 1996). At this final stage of dendrite growth, a neuron possesses a dynamic dendrite tree, which has a greater potential for connectivity and synapse creation because of dendritic spine formation.
Biological compartments: Dendritic morphology determines many aspects of neuronal function, including action potential propagation and information processing. Postsynaptic density-95 (PSD-95), a protein involved in dendritic spine maturation and clustering of synaptic signalling proteins, plays a critical role in regulating dendrite outgrowth and branching, independent of its synaptic functions. In immature neurons, over-expression of PSD-95 decreases the proportion of primary dendrites that undergo additional branching, resulting in a marked reduction of secondary dendrite number. Conversely, knocking down PSD-95 protein in immature neurons increases secondary dendrite number. Binding of cypin to PSD-95 (that regulates PSD-95 location) correlates with formation of stable dendrite branches. Finally, overexpression of PSD-95 in COS-7 cells disrupts microtubule organization, indicating that PSD-95 may modulate microtubules to regulate dendritic branching. Proteins primarily involved in synaptic functions can also play developmental roles in shaping how a neuron patterns its dendrite branches (Kornau et al., 1995).
New spines containing PSDs are formed by conversion of dynamic filopodia-like spine precursors in which PSDs appeared de novo, or by direct extension of spines or spine precursors carrying preformed PSDs from the shaft. PSDs are therefore highly dynamic structures that can undergo rapid structural alteration within dendrite shafts, spines and spine precursors, permitting rapid formation and re-modelling of synaptic connections in developing CNS tissues.
Dendritic spines are important sites of excitatory synaptic transmission and changes in the strength of these synapses are likely to underlie important higher brain functions such as learning and memory. Spines form biochemical compartments for isolating reactions that occur at one synapse from those at other synapses thereby providing a possible way to ensure the specificity of connections between neurons in the brain.
The stages of dendrite development have been clearly described in neurons located in the developing rodent cortex and hippocampus (Dailey and Smith, 1996; Fiala et al., 1998; Redmond, 2008) and human prefrontal cortex (Mrzljak et al., 1988; Mrzljak et al., 1990).
General role in biology: Functionally, dendrites serve as post-synaptic part of a synapse, playing a critical role in the processing of information transmitted through synapses. They receive the majority of synaptic inputs comparing to the soma or the axon. Consequently, it is not surprising that postsynaptic activity is closely related to the properties of the dendritic arbor itself, implying that the dendrites strongly influence and control synaptic transmission and plasticity (Sjöström et al., 2008).

How it is measured or detected:
Methods that have been previously reviewed and approved by a recognized authority should be included in the Overview section above.
All other methods, including those well established in the published literature, should be described here.
Consider the following criteria when describing each method:
1. Is the assay fit for purpose?
2. Is the assay directly or indirectly (i.e. a surrogate) related to a key event relevant to the final
adverse effect in question?
3. Is the assay repeatable?
4. Is the assay reproducible?
Elaboration of dendritic processes is measured from electron and fluorescent micrographs. These processes are identified primarily by the presence of microtubule associated protein 2 (MAP-2) and the absence of components characteristic of axons and glia (e.g. small vesicles, myelin, glial filaments).These measurements can also be carried out by automated imaging systems in cells prepared for immunohistochemistry with specific antibodies that recognise MAP-2 (Harrill and Mundy, 2011).
Two-photon time-lapse images can be used to visualise dendrites in GFP-transfected neurons, whereas Golgi Stain Kit is used to measure both dendrites and dendritic spines. A combination of Golgi-Cox and immunofluorescence using confocal microscopy has also been suggested for the visualisation of dendrites in brain slices derived either from rodents or non-human primates (Levine et al., 2013).
The morphological analysis of neurons, include the use of fluorescent markers, such as DiI (1,1'-dioctadecyl-3,3,3',3'-tetramethylindocarbocyanine perchlorate) that permits not only the visualisation of detailed dendritic arborizations and spines in cell culture and tissue sections but also permits the quantitative analysis of dendritic spines (Cheng et al., 2014).
Fluorescent labelling for MARCM (mosaic analysis with a repressible cell marker) system can also be used but only in case of transparent larval body wall found in Drosophila.

Taxonomic applicability:
Drosophila is one of the best-studied models that allow examining how diverse dendrite morphologies are formed during development (Grueber et al., 2002). The chick embryo (Gallus domesticus) is another important model in vertebrate developmental neurobiology where the dendritic arbor development has been extensively studied (Rubel and Fritzsch, 2002). Different methods have also been used to study dendritic arborization and spine formation in brain sections and cell cultures derived by rodents (Stansfield et al., 2012) and primates (Khazipov et al., 2001).

References:
Cheng C, Trzcinski O, Doering LC. (2014) Fluorescent labeling of dendritic spines in cell cultures with the carbocyanine dye "DiI". Front Neuroanat. 8: 30.
Dailey ME, Smith SJ. (1996) The dynamics of dendritic structure in developing hippocampal slices. J Neurosci. 16: 2983-2994.
Fiala JC, Feinberg M, Popov V, Harris KM. (1998) Synaptogenesis via dendritic filopodia in developing hippocampal area CA1. J Neurosci. 18: 8900-8911.
Grueber WB, Jan LY, Jan YN. (2002) Tiling of the Drosophila epidermis by multidendritic sensory neurons. Development 129: 2867-2878.
Harrill JA, Mundy WR. (2011) Quantitative assessment of neurite outgrowth in PC12 cells. Methods Mol Biol. 758: 331-348.
Khazipov R, Esclapez M, Caillard O, Bernard C, Khalilov I, Tyzio R, Hirsch J, Dzhala V, Berger B, Ben-Ari Y. (2001) Early development of neuronal activity in the primate hippocampus in utero. J Neurosci. 21: 977097-81.
Kornau HC, LT Schenker, MB Kennedy, PH Seeburg. Domain interaction between NMDA receptor subunits and the postsynaptic density protein PSD-95. Science 22 September 1995: Vol. 269 no. 5231 pp. 1737-1740
Levine ND, Rademacher DJ, Collier TJ, O'Malley JA, Kells AP, San Sebastian W, Bankiewicz KS, Steece-Collier K. (2013) Advances in thin tissue Golgi-Cox impregnation: fast, reliable methods for multi-assay analyses in rodent and non-human primate brain. J Neurosci Methods 213: 214-227.
Mrzljak L, Uylings HB, Kostovic I, Van Eden CG. (1988). Prenatal development of neurons in the human prefrontal cortex: I. A qualitative Golgi study. J Compar Neurol. 271: 355-386.
Mrzljak L, Uylings HB, Van Eden CG, Judas M. (1990). Neuronal development in human prefrontal cortex in prenatal and postnatal stages. Prog Brain Res. 85: 185-222.
Redmond L. (2008) Translating neuronal activity into dendrite elaboration: signaling to the nucleus. Neurosignals 16: 194-208.
Rubel EW, Fritzsch B. (2002) Auditory system development: primary auditory neurons and their targets. Annu Rev Neurosci. 25: 51-101.
Scott EK, Luo L: (2001) How do dendrites take their shape? Nat Neurosci. 4: 359-365.
Sjöström PJ, Rancz EA, Roth A, Häusser M. (2008) Dendritic excitability and synaptic plasticity. Physiol Rev. 88: 769-840.
Stansfield KH, Pilsner JR, Lu Q, Wright RO, Guilarte TR. (2012) Dysregulation of BDNF-TrkB signaling in developing hippocampal neurons by Pb(2+): implications for an environmental basis of neurodevelopmental disorders. Toxicol Sci. 127: 277-295.